Rv1404 regulon
Mycobacterium tuberculosis H37Rv, Abasy Atlas

Regulator gene: transcriptional regulator

Activated targets (2):
- Rv1730c, penicillin-binding protein: weak evidence
- Rv1404, transcriptional regulator: weak evidence

Repressed targets (8):
- PE_PGRS26, PE-PGRS family protein PE_PGRS26: weak evidence
- PE_PGRS9, PE-PGRS family protein PE_PGRS9: weak evidence
- gabD2, succinate-semialdehyde dehydrogenase: weak evidence
- Rv1375, hypothetical protein: weak evidence
- Rv2956, hypothetical protein: weak evidence
- vapC20, ribonuclease VapC20: weak evidence
- vapB20, antitoxin VapB20: weak evidence
- PE15, PE family protein PE15: weak evidence

Targets with no stated sign (39):
- PE_PGRS10, PE-PGRS family protein PE_PGRS10: weak evidence
- fadE5, acyl-CoA dehydrogenase FadE5: weak evidence
- Rv0012, membrane protein: weak evidence
- Rv3863, alanine-rich protein: weak evidence
- Rv2551c, hypothetical protein: weak evidence
- Rv0850: weak evidence
- emrB, multidrug resistance protein EmrB: weak evidence
- desA2, acyl-ACP desaturase DesA: weak evidence
- ppe61, PPE family protein PPE61: weak evidence
- umaA, mycolic acid synthase UmaA: weak evidence
- mmpS3, membrane protein MmpS3: weak evidence
- crgA, cell division protein CrgA: weak evidence
- fmt, methionyl-tRNA formyltransferase: weak evidence
- PE_PGRS62, PE-PGRS family protein PE_PGRS62: weak evidence
- moaC3, cyclic pyranopterin monophosphate synthase accessory protein: weak evidence
- bisC, biotin sulfoxide reductase BisC: weak evidence
- kstR, HTH-type transcriptional regulator KstR: weak evidence
- Rv2390c, hypothetical protein: weak evidence
- Rv1116, hypothetical protein: weak evidence
- Rv1374c, hypothetical protein: weak evidence
- metK, S-adenosylmethionine synthetase: weak evidence
- cysM, O-phosphoserine sulfhydrylase: weak evidence
- mftD, mycofactocin system heme/flavin oxidoreductase MftD: weak evidence
- Rv1405c, methyltransferase: weak evidence
- Rv3747, hypothetical protein: weak evidence
- Rv1403c, methyltransferase: weak evidence
- PE27A: weak evidence
- cyp130, cytochrome P450 Cyp130: weak evidence
- atpF, ATP synthase subunit B: weak evidence
- ssb, single-strand DNA-binding protein: weak evidence
- PE24, PE family protein PE24: weak evidence
- dnaE2, error-prone DNA polymerase: weak evidence
- chp1, hypothetical protein: weak evidence
- Rv1139c, hypothetical protein: weak evidence
- Rv0195, two component transcriptional regulator: weak evidence
- Rv1682, hypothetical protein: weak evidence
- PE34, PE family protein PE34: weak evidence
- Rv0576, transcriptional regulator: weak evidence
- fadE34, acyl-CoA dehydrogenase FadE34: weak evidence
